SORBS3: pathway-derived functional interactions
Reactome functional interaction network. Organism: Homo sapiens.

- SORBS3 is acted on by [catalysis, same complex, shared input] MYH11, MYL10, MYL11, MYL12A, MYL12B, MYL5, MYL6, MYL6B, MYL7, MYL9.
- SORBS3 is acted on by [expression control] CTCF, FOXA1, FOXA2.
- SORBS3 is functionally linked, without direction, to [same complex] CALD1, ITGA1, ITGB5, LMOD1, PXN, SORBS1, TLN1, TPM1, TPM2, TPM3, TPM4, VCL.